ammonium 2,3,3,3-tetrafluoro-2-(heptafluoropropoxy)-propanoate
Sus scrofa, Comparative Toxicogenomics Database, MeSH C000611729

Ammonium 2,3,3,3-tetrafluoro-2-(heptafluoropropoxy)-propanoate binds to protein:
- ALB (PMID 38518100)
